Possible Homo sapiens genes, matched automatically to the figure's text: NLRP1, GSDMD, IL1B, DPP9
Possible Mus musculus genes, matched automatically to the figure's text: Nlrp1b, Gsdmd, Dpp9

Caption: NLRP1 inflammasome activation and its downstream signaling pathway. (A) Overview of the domain structure of human NLRP1 and mouse NLRP1B. (B) Overview of human NLRP1 activation by the DPP8/9 inhibitor VbP. (1) Generation of NLRP1A and NLRP1B by homeostatic degradation and assembly of the ternary DPP9-NLRP1A-NLRP1B complex. (2) Direct displacement of NLRP1B from the DPP9 substrate tunnel leads to release of the C-terminal UPA-CARD fragments and (3) generation of an inflammasome seed. (4) Via the adaptor ASC, caspase-1 is activated. (5) Caspase-1 cleaves its substrates pro–IL-1β, which matures to pro-inflammatory IL-1β, and GSDMD, which (6) generates pores into the membrane and leads to a pyroptotic cell death.
Paper: Human NLRP1: From the shadows to center stage. Stefan Bauernfried, et al. J Exp Med. 2022 Jan 3;219(1):e20211405. PMC8679799, F1
Pathway figure: Human NLRP1: From the shadows to center stage
